Organism: Bacillus subtilis 168
Source: DBTBS 4.1

Genes
Genes Synonyms Direction Genome position Function COG ID
xkdB ykxB + 1322014..1322850

 
xkdC ykxC + 1322750..1323550 COG1484L
xkdD ykxD + 1323802..1324152

 
xtrA
+ 1324149..1324355

 

Operon evidence: Genome analysis
Reference: McDonnell GE, et al. (1994)

Promoters

Binding factor Regulation Location Absolute position Binding seq.(cis-element) Experimental evidence
Xre Negative ND 1321771..1321794 GATGATACAGAATGTATCGTTTAT McDonnell GE, et al. (1994): GS FT
Xre Negative ND 1321804..1321831 CATCCGATACAAAATGTATCAAAAAAGA McDonnell GE, et al. (1994): GS FT

Terminator

Terminator sequence Absolute position Position from stop codon Free energy [kcal/mol] Downstream of
GCCTGCGGACACTGATCAACTGCACAGCATTTGTGCGTTGATTGGTGTCCGTTTTTTATTTGCCAA
     >>>>>>>>>>>>>>>>>>>>>     <<<<<<<<<<<<<<<<<<<<
1324391..1324436
36..81
-34.7
xtrA

Regulated operon: xkdBCD-xtrA
